Regulon: HutC regulon
Organism: Burkholderia xenovorans LB400
Source: RegPrecise 3
Regulator type: Transcription factor
Regulation mode: repressor
Size: 13 genes in 2 operons
Method: comparative genomics reconstruction; positions are relative to the first gene's start codon
Biological process: Histidine utilization
Effector: cis-Urocanic acid
Regulator family: GntR/Others
Regulator locus tag: Bxe_B1824, Bxe_B1823, Bxe_A2946
Regulog: HutC - Burkholderia

Regulated operons:
Operon hisJ2-hisQ2-hisM2-hisP2-hutH2-hutC
  Sites: CAACCTGTCTAGACAAAACA at -240 (score 5.1); AGACTTGTCTATACAAATTA at -67 (score 5.3)
  hisJ2 (Bxe_B1829): Histidine ABC transporter, histidine-binding periplasmic protein precursor HisJ (TC 3.A.1.3.1)
  hisQ2 (Bxe_B1828): Histidine ABC transporter, permease protein HisQ (TC 3.A.1.3.1)
  hisM2 (Bxe_B1827): Histidine ABC transporter, permease protein HisM (TC 3.A.1.3.1)
  hisP2 (Bxe_B1826): Histidine ABC transporter, ATP-binding protein HisP (TC 3.A.1.3.1)
  hutH2 (Bxe_B1825): Histidine ammonia-lyase (EC 4.3.1.3)
  hutC (Bxe_B1824): Histidine utilization repressor, GntR family
Operon hutH-hutC-hutU-hutD-hutI-hutF-hutG
  Sites: TAAGGTGTATATACAAGTTA at -206 (score 5.4); CAAGTTGTATATACAAGAAG at -64 (score 5.7); CGAATTGTATAGACAGGACG at -26 (score 5)
  hutH (Bxe_A2947): Histidine ammonia-lyase (EC 4.3.1.3)
  hutC (Bxe_A2946): Histidine utilization repressor, GntR family
  hutU (Bxe_A2945): Urocanate hydratase (EC 4.2.1.49)
  hutD (Bxe_A2944): Conserved hypothetical protein related to histidine degradation
  hutI (Bxe_A2943): Imidazolonepropionase (EC 3.5.2.7)
  hutF (Bxe_A2942): Formiminoglutamic iminohydrolase (EC 3.5.3.13)
  hutG (Bxe_A2941): N-formylglutamate deformylase (EC 3.5.1.68)
